Relations of Homo sapiens CDK11A in HumanCyc, through Pathway Commons
The pairs below are inferred automatically from reactions and complexes. Any citations are for those, not for the pair itself.

CDK11A catalyses a step that follows the step catalysed by GALT; OGA [PMID 11788610].
CDK11A catalyses a step that precedes the step catalysed by NME1 [PMID 9924799]; NME2 [PMID 9924799]; NME2P1; NME3; NME4 [PMID 9098850]; NME5; NME6; NME7; RRM1 [PMID 16376858]; RRM2 [PMID 16376858]; RRM2B.
CDK11A controls consumption of Protein serine.